Metabolic pathway map
Erwinia amylovora Auxotrophic Mutant Exometabolomics and Virulence on Apples. Sara M. Klee, et al. Appl Environ Microbiol. 2019 Aug 1;85(15):e00935-19. PMC6643235, F2

Metabolic pathway map. Positions of disruptions identified in the auxotrophic mutant screen are indicated with red Xs. CoA, coenzyme A.
